Ligand: compound 9 [PMID: 26006010]
Type: synthetic organic

Targets:
- BLK proto-oncogene, Src family tyrosine kinase [BLK] (inhibitor, inhibition; pIC50 7.2; human; PMID 26006010)
- BMX non-receptor tyrosine kinase [BMX] (inhibitor, inhibition; pIC50 8.1; human; PMID 26006010)
- Bruton tyrosine kinase [BTK] (inhibitor, inhibition, selective; pIC50 8.7; human; PMID 26006010)
- erb-b2 receptor tyrosine kinase 4 [ERBB4] (inhibitor, inhibition; pIC50 7.2; human; PMID 26006010)
- tec protein tyrosine kinase [TEC] (inhibitor, inhibition; pIC50 8.5; human; PMID 26006010)
- TXK tyrosine kinase [TXK] (inhibitor, inhibition; pIC50 7.4; human; PMID 26006010)